# nucleoside triphosphatase
KEGG ortholog K12944
Symbol: nudI
EC: 3.6.1.-

## Functional classification
- KEGG Orthology (KO) > Not Included in Pathway or Brite > Unclassified: metabolism > Enzymes with EC numbers

## Genes in model organisms
- Escherichia coli K-12 MG1655: nudI

## Cross-references
- COG: COG0494

## References
- Xu W et al. Three new Nudix hydrolases from Escherichia coli. J Biol Chem 281:22794-8 (2006) PMID:16766526
